Pathway: L-histidine biosynthesis
Organism: Chlorobium phaeobacteroides (strain BS1)

Class: Amino-acid biosynthesis

Sub-pathway: L-histidine from 5-phospho-alpha-D-ribose 1-diphosphate
Step 3 of 9: Phosphoribosyl-AMP cyclohydrolase, gene hisI (Cphamn1_0466), UniProt B3EM52, EC 3.5.4.19
  1-(5-phospho-beta-D-ribosyl)-5'-AMP + H2O = 1-(5-phospho-beta-D-ribosyl)-5-[(5-phospho-beta-D-ribosylamino)methylideneamino]imidazole-4-carboxamide [RHEA:20049]
  Cofactors: Mg(2+), Zn(2+)
  Location: Cytoplasm
  Function: Catalyzes the hydrolysis of the adenine ring of phosphoribosyl-AMP.
  Evidence for the pathway: by sequence model
Step 4 of 9: 1-(5-phosphoribosyl)-5-[(5-phosphoribosylamino)methylideneamino] imidazole-4-carboxamide isomerase, gene hisA (Cphamn1_0475), UniProt B3EM61, EC 5.3.1.16
  1-(5-phospho-beta-D-ribosyl)-5-[(5-phospho-beta-D-ribosylamino)methylideneamino]imidazole-4-carboxamide = 5-[(5-phospho-1-deoxy-D-ribulos-1-ylimino)methylamino]-1-(5-phospho-beta-D-ribosyl)imidazole-4-carboxamide [RHEA:15469]
  Location: Cytoplasm
  Evidence for the pathway: by sequence model
Step 5 of 9: Imidazole glycerol phosphate synthase subunit HisF, gene hisF (Cphamn1_1735), UniProt B3EKW7, EC 4.3.2.10
  5-[(5-phospho-1-deoxy-D-ribulos-1-ylimino)methylamino]-1-(5-phospho-beta-D-ribosyl)imidazole-4-carboxamide + L-glutamine = D-erythro-1-(imidazol-4-yl)glycerol 3-phosphate + 5-amino-1-(5-phospho-beta-D-ribosyl)imidazole-4-carboxamide + L-glutamate + H(+) [RHEA:24793]
  Location: Cytoplasm
  Evidence for the pathway: by sequence model
Step 6 of 9: Imidazoleglycerol-phosphate dehydratase, gene hisB (Cphamn1_1629), UniProt B3EKC2, EC 4.2.1.19
  D-erythro-1-(imidazol-4-yl)glycerol 3-phosphate = 3-(imidazol-4-yl)-2-oxopropyl phosphate + H2O [RHEA:11040]
  Location: Cytoplasm
  Evidence for the pathway: by sequence model
